A glycan

Properties
Mass: 2088.9
Composition: (Gal)1 (GlcNAc)7 (Man)3

This glycan is (Gal)1 (GlcNAc)7 (Man)3.
KEGG glycan G04261

Cross-references
CCSD
GlyTouCan: G45619LX
JCGGDB: JCGG-STR010820
